Ortholog: tRNA pseudouridine32 synthase / 2,5-diamino-6-(5-phospho-D-ribitylamino)-pyrimidin-4(3H)-one deaminase
KEGG ortholog K14655
Symbol: RIB2, PUS8
EC: 5.4.99.28

Reactions catalysed:
2,5-Diamino-6-(5-phospho-D-ribitylamino)pyrimidin-4(3H)-one + H2O <=> 5-Amino-6-(5'-phospho-D-ribitylamino)uracil + Ammonia (R09377)

Pathways:
Riboflavin metabolism (map00740)
Metabolic pathways (map01100)
Biosynthesis of cofactors (map01240)

Modules:
Riboflavin biosynthesis, fungi, GTP => riboflavin/FMN/FAD (M00911)

Functional classification:
KEGG Orthology (KO) > Brite Hierarchies > Protein families: genetic information processing > Transfer RNA biogenesis
Enzymes > 5. Isomerases > 5.4  Intramolecular transferases > 5.4.99  Transferring other groups > 5.4.99.28  tRNA pseudouridine32 synthase
Transfer RNA biogenesis > Eukaryotic type > tRNA modification factors > Psudouridine synthases

Genes in model organisms:
Saccharomyces cerevisiae (budding yeast): RIB2
Schizosaccharomyces pombe (fission yeast): rib2

Cross-references:
COG: COG0564 COG0117
GO: 0009982 0043723

References:
Oltmanns O and Bacher A. Biosynthesis of riboflavine in Saccharomyces cerevisiae: the role of genes rib 1 and rib 7 . J Bacteriol 110:818-22 (1972) PMID:4555411
Behm-Ansmant I et al. Pseudouridylation at position 32 of mitochondrial and cytoplasmic tRNAs requires two distinct enzymes in Saccharomyces cerevisiae. J Biol Chem 279:52998-3006 (2004) doi:10.1074/jbc.M409581200
